Curated lipid reactions of one Mus musculus enzyme (SwissLipids):

1. 1 FMNH2 + 1 O2 + 1 chenodeoxycholate => 1 FMN + 1 H2O + 1 H+ + 1 alpha-muricholate (RHEA:51449)
2. 1 FMNH2 + 1 3alpha,7beta-dihydroxy-5beta-cholan-24-oate + 1 O2 => 1 FMN + 1 beta-muricholate + 1 H+ + 1 H2O (RHEA:51453)

Together, these records describe Cyp2c70 (Cytochrome P450 2C70, Q91W64), Mus musculus.